A compound

Properties
- Formula: O3Cl. Na
- Exact mass: 105.9434
- Mol weight: 106.44

Classification
- Pesticides > Pesticides > Herbicides > Inorganic herbicides

This compound is Sodium chlorate.
KEGG compound C18765

Cross-references
- CAS: 7775-09-9
- PubChem: 124489439
- ChEBI: 65242
